Pathway: fatty acid biosynthesis
Organism: Arabidopsis thaliana (Mouse-ear cress)

Class: Lipid metabolism

Member: 3-oxoacyl-[acyl-carrier-protein] reductase, chloroplastic, gene At1g24360, UniProt P33207, EC 1.1.1.100
  a (3R)-hydroxyacyl-[ACP] + NADP(+) = a 3-oxoacyl-[ACP] + NADPH + H(+) [RHEA:17397]
  Location: Plastid, chloroplast. Plastid
Member: Beta-ketoacyl-[acyl-carrier-protein] synthase III, chloroplastic, gene At1g62640, UniProt P49243, EC 2.3.1.180
  malonyl-[ACP] + acetyl-CoA + H(+) = 3-oxobutanoyl-[ACP] + CO2 + CoA [RHEA:12080]
  Location: Plastid, chloroplast
Member: Biotin carboxyl carrier protein of acetyl-CoA carboxylase 1, chloroplastic, gene BCCP1 (At5g16390), UniProt Q42533
  Location: Plastid, chloroplast
  Function: This protein is a component of the acetyl coenzyme A carboxylase complex; first, biotin carboxylase catalyzes the carboxylation of the carrier protein and then the transcarboxylase transfers the carboxyl group to form malonyl-CoA.
Member: Biotin carboxyl carrier protein of acetyl-CoA carboxylase 2, chloroplastic, gene BCCP2 (At5g15530), UniProt Q9LLC1
  Location: Plastid, chloroplast
  Function: This protein is a component of the acetyl coenzyme A carboxylase complex; first, biotin carboxylase catalyzes the carboxylation of the carrier protein and then the transcarboxylase transfers the carboxyl group to form malonyl-CoA.
Member: 3-ketoacyl-CoA synthase 6, gene CUT1 (At1g68530), UniProt Q9XF43, EC 2.3.1.199
  a very-long-chain acyl-CoA + malonyl-CoA + H(+) = a very-long-chain 3-oxoacyl-CoA + CO2 + CoA [RHEA:32727] PMID:10330468
  Regulation: Strongly inhibited by metazachlor and mefluidide.
  Location: Endoplasmic reticulum membrane; Multi-pass membrane protein
  Function: Contributes to cuticular wax and suberin biosynthesis. Involved in both decarbonylation and acyl-reduction wax synthesis pathways. Required for elongation of C24 fatty acids, an essential step of the cuticular wax production (PubMed:10330468, PubMed:11041893). Major condensing enzyme for stem wax and pollen coat lipid biosynthesis (PubMed:12467640).
Member: Very-long-chain enoyl-CoA reductase, gene ECR (At3g55360), UniProt Q9M2U2, EC 1.3.1.93
  a very-long-chain 2,3-saturated fatty acyl-CoA + NADP(+) = a very-long-chain (2E)-enoyl-CoA + NADPH + H(+) [RHEA:14473] PMID:14673020, PMID:15829606
  Location: Endoplasmic reticulum membrane; Multi-pass membrane protein
  Evidence for the pathway: curator inference (PMID:14673020, PMID:15829606)
Member: 3-ketoacyl-CoA synthase 18, gene FAE1 (At4g34520), UniProt Q38860, EC 2.3.1.199
  a very-long-chain acyl-CoA + malonyl-CoA + H(+) = a very-long-chain 3-oxoacyl-CoA + CO2 + CoA [RHEA:32727] PMID:11341960, PMID:12135493, PMID:16765910
  Regulation: Inhibited by K3 herbicides such as allidochlor, cafenstrole and flufenacet (PubMed:15277688). Strongly inhibited by metazachlor and only slightly by mefluidide (PubMed:22284369).
  Location: Microsome membrane; Multi-pass membrane protein
Member: 3-ketoacyl-CoA synthase 10, gene FDH (At2g26250), UniProt Q570B4, EC 2.3.1.199
  a very-long-chain acyl-CoA + malonyl-CoA + H(+) = a very-long-chain 3-oxoacyl-CoA + CO2 + CoA [RHEA:32727]
  Location: Endoplasmic reticulum membrane; Multi-pass membrane protein
  Function: Contributes to cuticular wax and suberin biosynthesis. Prevents the postgenital fusion of epiderm cells in organs in contact, as well as ectopic pollen hydration and germination. Required during ovules formation. May regulate an epidermis-specific developmental program during gynoecial ontogeny.
Member: 3-ketoacyl-CoA synthase 13, gene HIC (At2g46720), UniProt Q9ZUZ0, EC 2.3.1.199
  a very-long-chain acyl-CoA + malonyl-CoA + H(+) = a very-long-chain 3-oxoacyl-CoA + CO2 + CoA [RHEA:32727]
  Location: Membrane; Single-pass membrane protein
  Function: Contributes to cuticular wax and suberin biosynthesis (By similarity). Negatively regulates the stomatal development in elevated CO(2) conditions.
Member: 3-oxoacyl-[acyl-carrier-protein] synthase, mitochondrial, gene KAS (At2g04540), UniProt Q8L3X9, EC 2.3.1.41
  a fatty acyl-[ACP] + malonyl-[ACP] + H(+) => a 3-oxoacyl-[ACP] + holo-[ACP] + CO2 [RHEA:22836] PMID:28202596
  butanoyl-[ACP] + malonyl-[ACP] + H(+) => 3-oxohexanoyl-[ACP] + holo-[ACP] + CO2 [RHEA:41820] PMID:28202596
  hexanoyl-[ACP] + malonyl-[ACP] + H(+) => 3-oxooctanoyl-[ACP] + holo-[ACP] + CO2 [RHEA:41836] PMID:28202596
  octanoyl-[ACP] + malonyl-[ACP] + H(+) => 3-oxodecanoyl-[ACP] + holo-[ACP] + CO2 [RHEA:41852] PMID:28202596
  decanoyl-[ACP] + malonyl-[ACP] + H(+) => 3-oxododecanoyl-[ACP] + holo-[ACP] + CO2 [RHEA:41868] PMID:28202596
  dodecanoyl-[ACP] + malonyl-[ACP] + H(+) => 3-oxotetradecanoyl-[ACP] + holo-[ACP] + CO2 [RHEA:41884] PMID:28202596
  tetradecanoyl-[ACP] + malonyl-[ACP] + H(+) => 3-oxohexadecanoyl-[ACP] + holo-[ACP] + CO2 [RHEA:41900] PMID:28202596
  hexadecanoyl-[ACP] + malonyl-[ACP] + H(+) => 3-oxooctadecanoyl-[ACP] + holo-[ACP] + CO2 [RHEA:41916] PMID:28202596
  Regulation: Inhibited by cerulenin.
  Location: Mitochondrion
  Function: Catalyzes all the condensation reaction of fatty acid synthesis by the addition to an acyl acceptor of two carbons from malonyl-ACP (PubMed:17616510, PubMed:28202596). Able to elongate saturated acyl chains from 4 to at least 16 carbons (PubMed:17616510, PubMed:28202596). Uses malonyl-CoA but not acetyl-CoA as primer substrate (PubMed:17616510). When expressed in a heterologous system, reveals a bimodal distribution of products, with peaks at C8 and C14-C16 (PubMed:17616510). The major product of the reaction (octanoyl-ACP) is required for the lipoylation of essential mitochondrial proteins (PubMed:17616510, PubMed:28202596). Required for mitochondrial fatty acid synthesis (mtFAS) (PubMed:28202596). MtFAS are essential for photorespiration and plant development, probably by influencing mitochondrial membrane lipid composition and other lipid metabolic pathways (PubMed:28202596).
  Evidence for the pathway: experimental (PMID:28202596)
Member: Very-long-chain 3-oxoacyl-CoA reductase 1, gene KCR1 (At1g67730), UniProt Q8L9C4, EC 1.1.1.330
  a very-long-chain (3R)-3-hydroxyacyl-CoA + NADP(+) = a very-long-chain 3-oxoacyl-CoA + NADPH + H(+) [RHEA:48680] PMID:19439572
  Location: Endoplasmic reticulum membrane; Single-pass membrane protein
  Function: Beta-ketoacyl-coenzyme A reductase required for the elongation of fatty acids precursors of sphingolipids, triacylglycerols, cuticular waxes and suberin. Responsible for the first reduction step in very long-chain fatty acids (VLCFAs) synthesis. Decreased expression of KCR1 (RNAi) leads to plants with fused vegetative and reproductive organs, and abnormal trichome, epidermal cell and root morphology. Cannot be complemented by KCR2.
  Evidence for the pathway: experimental (PMID:19439572)
Member: 3-ketoacyl-CoA synthase 1, gene KCS1 (At1g01120), UniProt Q9MAM3, EC 2.3.1.199
  a very-long-chain acyl-CoA + malonyl-CoA + H(+) = a very-long-chain 3-oxoacyl-CoA + CO2 + CoA [RHEA:32727] PMID:10074711, PMID:16765910
  Regulation: Inhibited by K3 herbicides such as alachlor, allidochlor, anilofos, cafenstrole, fentrazamide and flufenacet (PubMed:15277688). Strongly inhibited by metazachlor and mefluidide (PubMed:22284369).
  Location: Endoplasmic reticulum membrane; Multi-pass membrane protein
  Function: Contributes to cuticular wax and suberin biosynthesis. Involved in both decarbonylation and acyl-reduction wax synthesis pathways. Elongase condensing enzyme mostly active with saturated fatty acids, especially with 16:0, 16:1, 18:0, and 20:0. Mediates the synthesis of VLCFAs from 20 to 26 carbons in length (e.g. C20:1, C20, C22, C24 and C26).
Member: 3-ketoacyl-CoA synthase 11, gene KCS11 (At2g26640), UniProt O48780, EC 2.3.1.199
  a very-long-chain acyl-CoA + malonyl-CoA + H(+) = a very-long-chain 3-oxoacyl-CoA + CO2 + CoA [RHEA:32727] PMID:16765910
  Location: Membrane; Multi-pass membrane protein
Member: 3-ketoacyl-CoA synthase 12, gene KCS12 (At2g28630), UniProt Q9SIB2, EC 2.3.1.199
  a very-long-chain acyl-CoA + malonyl-CoA + H(+) = a very-long-chain 3-oxoacyl-CoA + CO2 + CoA [RHEA:32727]
  Location: Endoplasmic reticulum
Member: Probable 3-ketoacyl-CoA synthase 14, gene KCS14 (At3g10280), UniProt Q9SS39, EC 2.3.1.199
  a very-long-chain acyl-CoA + malonyl-CoA + H(+) = a very-long-chain 3-oxoacyl-CoA + CO2 + CoA [RHEA:32727]
  Location: Membrane; Single-pass membrane protein
Member: 3-ketoacyl-CoA synthase 15, gene KCS15 (At3g52160), UniProt Q9SUY9, EC 2.3.1.199
  a very-long-chain acyl-CoA + malonyl-CoA + H(+) = a very-long-chain 3-oxoacyl-CoA + CO2 + CoA [RHEA:32727]
  Location: Membrane; Multi-pass membrane protein
Member: 3-ketoacyl-CoA synthase 16, gene KCS16 (At4g34250), UniProt Q9SYZ0, EC 2.3.1.199
  a very-long-chain acyl-CoA + malonyl-CoA + H(+) = a very-long-chain 3-oxoacyl-CoA + CO2 + CoA [RHEA:32727]
  Location: Membrane; Single-pass membrane protein
Member: 3-ketoacyl-CoA synthase 17, gene KCS17 (At4g34510), UniProt O65677, EC 2.3.1.199
  a very-long-chain acyl-CoA + malonyl-CoA + H(+) = a very-long-chain 3-oxoacyl-CoA + CO2 + CoA [RHEA:32727] PMID:16765910
  Regulation: Inhibited by K3 herbicides such as alachlor, allidochlor, anilofos, cafenstrole, fentrazamide and flufenacet (PubMed:15277688). Strongly inhibited by metazachlor (PubMed:22284369).
  Location: Membrane; Multi-pass membrane protein
Member: 3-ketoacyl-CoA synthase 19, gene KCS19 (At5g04530), UniProt Q9LZ72, EC 2.3.1.199
  a very-long-chain acyl-CoA + malonyl-CoA + H(+) = a very-long-chain 3-oxoacyl-CoA + CO2 + CoA [RHEA:32727]
  Location: Membrane; Single-pass membrane protein
Member: 3-ketoacyl-CoA synthase 2, gene KCS2 (At1g04220), UniProt Q5XEP9, EC 2.3.1.199
  a very-long-chain acyl-CoA + malonyl-CoA + H(+) = a very-long-chain 3-oxoacyl-CoA + CO2 + CoA [RHEA:32727]
  Regulation: Inhibited by K3 herbicides such as allidochlor, anilofos, cafenstrole and flufenacet (PubMed:15277688). Strongly inhibited by metazachlor (PubMed:22284369).
  Location: Membrane; Multi-pass membrane protein
Member: 3-ketoacyl-CoA synthase 20, gene KCS20 (At5g43760), UniProt Q9FG87, EC 2.3.1.199
  a very-long-chain acyl-CoA + malonyl-CoA + H(+) = a very-long-chain 3-oxoacyl-CoA + CO2 + CoA [RHEA:32727]
  Regulation: Inhibited by K3 herbicides such as alachlor, allidochlor, anilofos, cafenstrole, fentrazamide and flufenacet (PubMed:15277688). Strongly inhibited by metazachlor and only slightly by mefluidide (PubMed:22284369).
  Location: Membrane; Multi-pass membrane protein
Member: Probable 3-ketoacyl-CoA synthase 21, gene KCS21 (At5g49070), UniProt Q9FH27, EC 2.3.1.199
  a very-long-chain acyl-CoA + malonyl-CoA + H(+) = a very-long-chain 3-oxoacyl-CoA + CO2 + CoA [RHEA:32727]
  Location: Membrane; Single-pass membrane protein
Member: 3-ketoacyl-CoA synthase 3, gene KCS3 (At1g07720), UniProt Q9LQP8, EC 2.3.1.199
  a very-long-chain acyl-CoA + malonyl-CoA + H(+) = a very-long-chain 3-oxoacyl-CoA + CO2 + CoA [RHEA:32727]
  Location: Endoplasmic reticulum
Member: 3-ketoacyl-CoA synthase 4, gene KCS4 (At1g19440), UniProt Q9LN49, EC 2.3.1.199
  a very-long-chain acyl-CoA + malonyl-CoA + H(+) = a very-long-chain 3-oxoacyl-CoA + CO2 + CoA [RHEA:32727]
  Location: Membrane; Multi-pass membrane protein
Member: 3-ketoacyl-CoA synthase 5, gene KCS5 (At1g25450), UniProt Q9C6L5, EC 2.3.1.199
  a very-long-chain acyl-CoA + malonyl-CoA + H(+) = a very-long-chain 3-oxoacyl-CoA + CO2 + CoA [RHEA:32727]
  Regulation: Inhibited by K3 herbicides such as alachlor, allidochlor, anilofos, cafenstrole and flufenacet (PubMed:15277688). Strongly inhibited by metazachlor and mefluidide (PubMed:22284369).
  Location: Membrane; Multi-pass membrane protein
  Function: Mediates mostly the synthesis of VLCFAs from 26 to 30 carbons in length (e.g. C20:1, C26, C28, C30).
Member: 3-ketoacyl-CoA synthase 7, gene KCS7 (At1g71160), UniProt Q9C992, EC 2.3.1.199
  a very-long-chain acyl-CoA + malonyl-CoA + H(+) = a very-long-chain 3-oxoacyl-CoA + CO2 + CoA [RHEA:32727]
  Location: Membrane; Single-pass membrane protein
Member: 3-ketoacyl-CoA synthase 8, gene KCS8 (At2g15090), UniProt Q4V3C9, EC 2.3.1.199
  a very-long-chain acyl-CoA + malonyl-CoA + H(+) = a very-long-chain 3-oxoacyl-CoA + CO2 + CoA [RHEA:32727]
  Location: Endoplasmic reticulum membrane; Multi-pass membrane protein
Member: 3-ketoacyl-CoA synthase 9, gene KCS9 (At2g16280), UniProt Q9SIX1, EC 2.3.1.199
  a very-long-chain acyl-CoA + malonyl-CoA + H(+) = a very-long-chain 3-oxoacyl-CoA + CO2 + CoA [RHEA:32727]
  Location: Endoplasmic reticulum membrane; Multi-pass membrane protein
Member: Enoyl-[acyl-carrier-protein] reductase [NADH], chloroplastic, gene MOD1 (At2g05990), UniProt Q9SLA8, EC 1.3.1.9
  a 2,3-saturated acyl-[ACP] + NAD(+) = a (2E)-enoyl-[ACP] + NADH + H(+) [RHEA:10240]
  Regulation: Inhibited by the phytotoxin cyperin and the synthetic antimicrobial compound triclosan.
  Location: Plastid, chloroplast
Member: Acyl carrier protein 1, mitochondrial, gene MTACP1 (At2g44620), UniProt P53665
  Location: Mitochondrion
  Function: Carrier of the growing fatty acid chain in fatty acid biosynthesis (By similarity). May be involved in the synthesis of short and medium chain fatty acids. Accessory and non-catalytic subunit of the mitochondrial membrane respiratory chain NADH dehydrogenase (Complex I), which functions in the transfer of electrons from NADH to the respiratory chain (By similarity).
Member: Acyl carrier protein 2, mitochondrial, gene MTACP2 (At1g65290), UniProt O80800
  Location: Mitochondrion
  Function: Carrier of the growing fatty acid chain in fatty acid biosynthesis (By similarity). May be involved in the synthesis of short and medium chain fatty acids. Accessory and non-catalytic subunit of the mitochondrial membrane respiratory chain NADH dehydrogenase (Complex I), which functions in the transfer of electrons from NADH to the respiratory chain (By similarity).
Member: Acyl carrier protein 3, mitochondrial, gene MTACP2 (At5g47630), UniProt Q9FGJ4
  Location: Mitochondrion
  Function: Carrier of the growing fatty acid chain in fatty acid biosynthesis (By similarity). May be involved in the synthesis of short and medium chain fatty acids. Accessory and non-catalytic subunit of the mitochondrial membrane respiratory chain NADH dehydrogenase (Complex I), which functions in the transfer of electrons from NADH to the respiratory chain (By similarity).
Member: 3-hydroxyacyl-[acyl-carrier-protein] dehydratase, mitochondrial, gene MTHD (At5g60335), UniProt Q9FJI2, EC 4.2.1.59
  a (3R)-hydroxyacyl-[ACP] => a (2E)-enoyl-[ACP] + H2O [RHEA:13097] PMID:28202596
  (3R)-hydroxyhexadecanoyl-[ACP] => (2E)-hexadecenoyl-[ACP] + H2O [RHEA:41908] PMID:28202596
  (3R)-hydroxydecanoyl-[ACP] => (2E)-decenoyl-[ACP] + H2O [RHEA:41860] PMID:28202596
  Location: Mitochondrion
  Evidence for the pathway: experimental (PMID:28202596)
Member: Very-long-chain (3R)-3-hydroxyacyl-CoA dehydratase PASTICCINO 2, gene PAS2 (At5g10480), UniProt Q8VZB2, EC 4.2.1.134
  a very-long-chain (3R)-3-hydroxyacyl-CoA = a very-long-chain (2E)-enoyl-CoA + H2O [RHEA:45812] PMID:18799749
  Location: Endoplasmic reticulum membrane; Multi-pass membrane protein. Cytoplasm. Nucleus
  Function: Catalyzes the third of the four reactions of the long-chain fatty acids elongation cycle. This endoplasmic reticulum-bound enzymatic process, allows the addition of two carbons to the chain of long- and very long-chain fatty acids/VLCFAs per cycle. This enzyme catalyzes the dehydration of the 3-hydroxyacyl-CoA intermediate into trans-2,3-enoyl-CoA, within each cycle of fatty acid elongation. Thereby, it participates in the production of VLCFAs of different chain lengths that are involved in multiple biological processes as precursors of membrane lipids and lipid mediators. May be an anti-phosphatase that prevents CDKA-1 dephosphorylation and activation. Involved in the hormonal control of cell division and differentiation. Required for proliferation control of meristematic and non-meristematic cells. Negative regulator of the cell cycle.
  Evidence for the pathway: curator inference (PMID:18799749)
